Pathway figure: Origin of dicarboxymycolic acids in mycobacteria
Paper: Impact of the epoxide hydrolase EphD on the metabolism of mycolic acids in mycobacteria. Jan Madacki, et al. J Biol Chem. 2018 Apr 6;293(14):5172-5184. PMC5892587, F7

Caption: Origin of dicarboxymycolic acids in mycobacteria. A, known metabolic pathway for wax-ester mycolates. B, pathway proposed in this work. The mass values in blue are indicated for a C77 mycolyl-containing TMM. Functions between brackets in proximal position correspond to double bonds or cyclopropane.
